hsa-miR-4463
Mus musculus, miRTarBase

Content: experimentally tested microRNA to target interactions; genes are those of the organism named

Weak evidence from HITS-CLIP聽, PMID 24038734 (1):
- Ptbp1 (polypyrimidine tract binding protein 1)
